# Cytochrome b (gene cytb, UniProt B0F9M4, BMDBP01545)

Organism: Bos taurus
Type: enzyme
General function: Energy production and conversion

## Associated metabolites
Iron; Heme